Complex: IRAK1-IRAK2 complex
Species: Homo sapiens
Database: CORUM
Functions: innate immune response
Purification: coimmunoprecipitation
Reference: PMID 10383454

Subunits (2):
- IRAK1 (interleukin 1 receptor associated kinase 1): Interleukin-1 receptor-associated kinase 1
- IRAK2 (interleukin 1 receptor associated kinase 2): Interleukin-1 receptor-associated kinase-like 2
